BCAP31 (B-cell receptor-associated protein 31)
Signalling relations curated in SPIKE. Organism: Homo sapiens.

- Interacts with: HLA-B (Y2H) [PMID 17145710, 17353931]; DERL1 (IP) [PMID 18555783]; BCL2 (Y2H) [PMID 17145710]; BCL2L1 (Y2H) [PMID 9334338, 17145710]; CASP8 (Y2H) [PMID 9334338, 17145710]; IKBKE (Y2H) [PMID 17145710, 17353931]; YWHAZ [PMID 15161933]; PKD2 [PMID 19153608]; CFTR (IP) [PMID 18555783]; TICAM2 [PMID 18555783]; TNIK (Y2H) [PMID 17145710]; HACD2 (Y2H) [PMID 17145710]